Pathway figure: Ramelteon, as a melatonin receptor agonist, can induce inhibition of the effects of cocaine by activating the TNFA receptor (TNFR)/JNK/Bcl-2-Beclin1 or TNFR/Bcl-2/Bax signaling pathway and cell death caused by it
Paper: Preventive Properties of Ramelteon against Cocaine-Induced Autophagia and Apoptosis: A Hypothetic Role of TNF-α Receptor Involvement and JNK/Bcl-2-Beclin1 or Bcl-2/Bax Signaling Pathway. Niyoosha Kandezi, et al. Int J Prev Med. 2020;11:36. PMC7187546, F1
Candidate Homo sapiens genes, from OCR of the figure and alias matching: TNF, MTR, MAPK8, MAPK9, MAPK10, BCL2, BAX

Caption: Ramelteon, as a melatonin receptor agonist, can induce inhibition of the effects of cocaine by activating the TNF-α receptor (TNFR)/JNK/Bcl-2-Beclin1 or TNFR/Bcl-2/Bax signaling pathway and cell death caused by it. Melatonin receptor activation by both melatonin and ramelteon also causes mitochondrial biogenesis activation and may cause direct inhibition of JNK/Bcl-2-Beclin1 or JNK/Bcl-2/Bax signaling pathways, which may reduce apoptosis, oxidative stress and inflammation. TNFR: TNF-α receptor, MTR: Melatonin receptor, Ra: Ramelteon, MT: Melatonin
